Monosodium urate (MSU)-mediated inflammation and the roles of spleen tyrosine kinase (Syk) and Nlrp3
Spleen tyrosine kinase inhibition in the treatment of autoimmune, allergic and autoinflammatory diseases. Omer N Pamuk, et al. Arthritis Res Ther. 2010;12(6):222-222. PMC3046528, F6

Mechanisms of monosodium urate (MSU)-mediated inflammation and the roles of spleen tyrosine kinase (Syk) and Nlrp3. MSU signals activate Nlrp3 inflammasome. Syk plays important roles in both pro-IL1β synthesis and Nlrp3 activation in response to MSU. Pro-IL1β synthesis occurs through the Syk-Card9 pathway. However, Nlpr3 activation is regulated through a Syk-dependent, mostly Card9-independent mechanism. Card9, caspase recruitment domain 9; IL1β, interleukin-1-beta; NF-κB, nuclear factor-kappa-B; Nlrp3, NLR family pyrin domain-containing 3; SH2, Src homology 2.

Text mining of the figure suggests these Homo sapiens genes: IL16, SYK, CARD9
Text mining of the figure suggests these Mus musculus genes: Msu, Il16, Syk, Card9
